alpha-D-Gal-(1->3)-alpha-L-FucNAm-(1->3)-alpha-D-GlcNAc-PP-undecaprenol (cpd47311) in ModelSEED biochemistry

formula C77H128N3O20P2, charge -1, mass 1477.814; SMILES CC(=[NH2+])N[C@@H]1[C@H](O[C@H]2[C@H](O)[C@@H](CO)O[C@H](OP(=O)([O-])OP(=O)([O-])OC/C=C(/C)CC/C=C(/C)CC/C=C(/C)CC/C=C(/C)CC/C=C(/C)CC/C=C(/C)CC/C=C(/C)CC/C=C(/C)CC/C=C(\C)CC/C=C(\C)CCC=C(C)C)[C@@H]2NC(C)=O)O[C@@H](C)[C@@H](O)[C@H]1O[C@H]1O[C@H](CO)[C@H](O)[C@H](O)[C@H]1O; InChIKey DJDURQAQGPWLEU-FKRQDSPCSA-M

Synonyms: alpha-D-galactopyranosyl-(1->3)-2,6-dideoxy-2-acetamidino-alpha-L-galactosyl-(1->3)-N-acetyl-alpha-D-glucosaminyl-diphospho-ditrans,octacis-undecaprenol

MetaCyc CPD-23812

Formed in:
- UDP-D-galactopyranose + alpha-L-FucNAm-(1->3)-alpha-D-GlcNAc-PP-undecaprenol <=> UDP + H+ + alpha-D-Gal-(1->3)-alpha-L-FucNAm-(1->3)-alpha-D-GlcNAc-PP-undecaprenol (rxn59043)
Consumed in:
- CDP-ribitol + alpha-D-Gal-(1->3)-alpha-L-FucNAm-(1->3)-alpha-D-GlcNAc-PP-undecaprenol <=> CMP + H+ + D-Rib-ol-5P-(O->6)-alpha-D-Gal-(1->3)-alpha-L-FucNAm-(1->3)-alpha-D-GlcNAc-PP-Und (rxn57301)